A compound

Properties
Formula: C6H4Cl2O2
Exact mass: 177.9588
Mol weight: 179.00

Reactions
2,5-Dichloro-2,5-cyclohexadiene-1,4-diol + NAD+ <=> this compound + NADH + H+ (R05243, EC 1.3.1.-)
this compound + 2 Glutathione <=> Chlorohydroquinone + Glutathione disulfide + Hydrochloric acid (R05269, EC 2.5.1.-)
this compound + FADH2 + Oxygen <=> 5-Chloro-2-hydroxy-p-benzoquinone + FAD + H2O + Cl- (R05446, EC 1.14.14.-)
2,5-Dichloro-p-benzoquinone + NADH + H+ <=> this compound + NAD+ (R11092)

Pathways
Chlorocyclohexane and chlorobenzene degradation (map00361)
Metabolic pathways (map01100)
Microbial metabolism in diverse environments (map01120)

Name of this compound: 2,5-Dichlorohydroquinone
KEGG compound C06600
Also called: 2,5-Dichloro-1,4-benzenediol

Cross-references
CAS: 824-69-1
PubChem: 8826
ChEBI: 27545
J-GLOBAL: J134.688A
